sintGEM: Glycosylphosphatidylinositol (GPI)-anchor biosynthesis
Organism: Sungouiella intermedia
6 reactions and 8 genes.

1. GPI-anchor assembly, step 2, EC 3.5.1.89
   6-(N-acetyl-alpha-D-glucosaminyl)-1-phosphatidyl-1D-myo-inositol + H2O <=> 6-(alpha-D-glucosaminyl)-1-phosphatidyl-1D-myo-inositol + acetate + H+  (endoplasmic reticulum)
   Genes: YMR281W [Seq_5334]
   Evidence: PMID 10085243

2. acylation of GPI inositol at 2 position, GPI-anchor assembly, step 3, EC 2.3.-.-
   6-(alpha-D-glucosaminyl)-1-phosphatidyl-1D-myo-inositol + palmitoyl-CoA <=> 6-(alpha-D-glucosaminyl)-O-acyl-1-phosphatidyl-1D-myo-inositol + CoA  (endoplasmic reticulum)
   Genes: YJL091C [Seq_4747]
   Evidence: PMID 12714589

3. GPI-anchor assembly, step 5, EC 2.4.1.-
   6-(alpha-D-glucosaminyl)-O-acyl-1-phosphatidyl-1D-myo-inositol + dolichyl D-mannosyl phosphate <=> 6-O-[alpha-D-mannosyl-(1->4)-alpha-D-glucosaminyl]-O-acyl-1-phosphatidyl-1D-myo-inositol + dolichyl phosphate  (endoplasmic reticulum)
   Genes: YCL052C [Seq_3334] and YJR013W [Seq_2629]
   Evidence: PMID 11102867

4. GPI-anchor assembly, step 6, EC 2.-.-.-
   6-O-[alpha-D-mannosyl-(1->4)-alpha-D-glucosaminyl]-O-acyl-1-phosphatidyl-1D-myo-inositol + phosphatidylethanolamine backbone <=> 6-O-{2-O-[(2-aminoethyl)phosphoryl]-alpha-D-mannosyl-(1->4)-alpha-D-glucosaminyl}-O-acyl-1-phosphatidyl-1D-myo-inositol  (endoplasmic reticulum)
   Genes: YKL165C [Seq_3375]
   Evidence: PMID 11102867

5. GPI-anchor assembly, step 8, EC 2.4.1.-
   6-O-{alpha-D-mannosyl-(1->6)-2-O-[(2-aminoethyl)phosphoryl]-alpha-D-mannosyl-(1->4)-alpha-D-glucosaminyl}-O-acyl-1-phosphatidyl-1D-myo-inositol + dolichyl D-mannosyl phosphate <=> 6-O-{alpha-D-mannosyl-(1->2)-alpha-D-mannosyl-(1->6)-2-O-[(2-aminoethyl)phosphoryl]-alpha-D-mannosyl-(1->4)-alpha-D-glucosaminyl}-O-acyl-1-phosphatidyl-1D-myo-inositol  (endoplasmic reticulum)
   Genes: YGL142C [Seq_102]
   Evidence: PMID 11102867

6. GPI-anchor assembly, step 9, EC 2.-.-.-
   6-O-{alpha-D-mannosyl-(1->2)-alpha-D-mannosyl-(1->6)-2-O-[(2-aminoethyl)phosphoryl]-alpha-D-mannosyl-(1->4)-alpha-D-glucosaminyl}-O-acyl-1-phosphatidyl-1D-myo-inositol + phosphatidylethanolamine backbone <=> 6-[6-(2-aminoethylphosphoryl)-alpha-mannosyl-(1->6)-2-(2-aminoethylphosphoryl)-alpha-mannosyl-(1->6)-alpha-2-(2-aminoethylphosphoryl)mannosyl-(1->4)-alpha-glucosaminyl]-O-acyl-1-phosphatidyl-1D-myo-inositol + diglyceride backbone  (endoplasmic reticulum)
   Genes: YDR302W [Seq_5394] or YLL031C [Seq_3308]
   Evidence: PMID 10793139

Genes: YJL091C, YMR281W, YCL052C, YJR013W, YKL165C, YGL142C, YDR302W, YLL031C